Pathway figure: Model of proposed HEB, GATA3, and Notch1 interactions
Paper: HEB-Deficient T-Cell Precursors Lose T-Cell Potential and Adopt an Alternative Pathway of Differentiation  . Marsela Braunstein, et al. Mol Cell Biol. 2011 Mar;31(5):971-982. PMC3067813, FIG. 7
Candidate Homo sapiens genes, from OCR of the figure and alias matching: NOTCH1, GFI1B, GATA3

Caption: Model of proposed HEB, GATA3, and Notch1 interactions. Both HEB and E2A positively regulate Notch1 expression, whereas Notch1-DL signaling, in turn, induces the expression of HEBAlt. These interactions establish a positive-feedback loop between HEB and Notch1-DL signaling. E2A negatively regulates GATA3 indirectly through Gfi1b. HEB also provides a negative input for GATA3 expression, possibly through Gfi1b. Neither E2A nor HEB can compensate for the loss of the other for the proper regulation of GATA3. In the absence of HEB, Gfi1b expression is decreased and GATA3 expression is increased, while the expression of Notch1 target genes (arrow pointing to ICN) is decreased. Green arrow, positive regulation; red blunt arrow, negative regulation; dashed blunt arrow, partial inhibition; gray arrows, disrupted connections in the absence of HEB.
